Ribose-5-phosphate isomerase (RPIA, UniProt P49247)

Organism: Homo sapiens
EC: 5.3.1.6

Reactions catalysed:
D-Ribulose 5-phosphate <=> D-Ribose 5-phosphate